Gibberellin 2-O-beta-D-glucoside (cpd02518) in ModelSEED biochemistry

formula C25H31O11, charge -1, mass 507.0; SMILES C=C1C[C@]23C[C@@]1(O)CC[C@H]2[C@@]12C=C[C@H](O[C@@H]4O[C@H](CO)[C@@H](O)[C@H](O)[C@H]4O)[C@](C)(C(=O)O1)[C@H]2[C@@H]3C(=O)[O-]; InChIKey WUTOEZVIPGBMEA-UULJJINCSA-M

KEGG C04070; MetaCyc GIBBERELLIN-2-O-BETA-D-GLUCOSIDE

Formed in:
- UDP-glucose + Gibberellin <=> UDP + H+ + Gibberellin 2-O-beta-D-glucoside (rxn02614, EC 2.4.1.176)
- UDP-glucose + Gibberellin 1 <=> UDP + 3 H+ + Gibberellin 2-O-beta-D-glucoside (rxn11572, EC 2.4.1.176)
- Gibberellin + UDP-GLUCOSE <=> UDP + H+ + Gibberellin 2-O-beta-D-glucoside (rxn19773, EC 2.4.1.176)
- UDP-glucose + Gibberellin + Donor-H2 <=> UDP + H+ + Gibberellin 2-O-beta-D-glucoside + Acceptor (rxn43757, EC 2.4.1.176)